# Phosphoribosylaminoimidazole-succinocarboxamide synthase (purC, b2476, UniProt P0A7D7); also called SAICAR synthetase

Organism: Escherichia coli K-12 MG1655
EC: 6.3.2.6
General function: Involved in ATP binding
Specific function: ATP + 5-amino-1-(5-phospho-D- ribosyl)imidazole-4-carboxylate + L-aspartate = ADP + phosphate + (S)-2-(5-amino-1-(5-phospho-D-ribosyl)imidazole-4- carboxamido)succinate

## Reactions
5-Amino-1-(5-phospho-D-ribosyl)imidazole-4-carboxylate + L-Aspartic acid + Adenosine triphosphate => SAICAR + Phosphate + Adenosine diphosphate + Hydrogen ion + ADP

## Pathways
purine nucleotides de novo biosynthesis (PW000910); purine nucleotides de novo biosynthesis 1435709748 (PW000960); purine nucleotides de novo biosynthesis 2 (PW002033)

## Metabolites
5-Amino-1-(5-phospho-D-ribosyl)imidazole-4-carboxylate; Adenosine triphosphate; ADP; Hydrogen ion; Inorganic phosphate; L-Aspartic acid; Phosphate; SAICAR

## Gene Ontology
Function: acid-amino acid ligase activity; adenyl nucleotide binding; adenyl ribonucleotide binding; ATP binding; binding; catalytic activity; ligase activity; ligase activity, forming carbon-nitrogen bonds; nucleoside binding; phosphoribosylaminoimidazolesuccinocarboxamide synthase activity; purine nucleoside binding
Process: cellular nitrogen compound metabolic process; metabolic process; nitrogen compound metabolic process; nucleobase, nucleoside and nucleotide metabolic process; nucleobase, nucleoside, nucleotide and nucleic acid metabolic process; nucleoside phosphate metabolic process; nucleotide metabolic process; purine nucleotide biosynthetic process; purine nucleotide metabolic process

## References
PMID 9278503, PMID 1885529, PMID 16738553, PMID 9298646, PMID 1534690, PMID 2120198, PMID 9205837